Organism: Plasmodium falciparum 3D7
Source: Malaria Parasite Metabolic Pathways (MPMP)

Roles in the map and the genes that fill them:
- dolichol-phosphate mannosyltransferase– PIG M: PF3D7_1141600 (dolichol-phosphate mannosyltransferase)
- dolichol-phosphate mannosyltransferase– PIG M: PF3D7_1210900 (GPI mannosyltransferase I)
- Dolichyl-phosphate-mannose-glycolipid a-mannosyltransferase: PF3D7_1341600 (GPI mannosyltransferase 3)
- GPI mannosyltransferase 2 – PIG V: PF3D7_1247300 (GPI mannosyltransferase 2, putative)
- GPI16: PF3D7_1122100 (GPI transamidase component GPI16, putative)
- GPI8: PF3D7_1128700 (GPI-anchor transamidase)
- GPI8: PF3D7_1369000 (glycosylphosphatidylinositol anchor attachment 1 protein, putative)
- GPI-anchor transamidase: PF3D7_1369000 (glycosylphosphatidylinositol anchor attachment 1 protein, putative)
- GPI-anchor transamidase – PIG-U: PF3D7_1330700 (GPI transamidase subunit PIG-U, putative)
- N-acetylglucosaminylphosphatidylinositol deacetylase: PF3D7_0624700 (N-acetylglucosaminylphosphatidylinositol deacetylase, putative)
- N-acetylglucosaminylphosphatidylinositol deacetylase: PF3D7_0911000 (phosphatidylinositol N-acetylglucosaminyltransferase, putative)
- Phosphatidylinositol N-acetylglucosaminyltransferase: PF3D7_0618900 (phosphatidylinositol N-acetylglucosaminyltransferase subunit GPI1)
- Phosphatidylinositol N-acetylglucosaminyltransferase: PF3D7_0935300 (phosphatidylinositol N-acetylglucosaminyltransferase subunit P, putative)
- Phosphatidylinositol N-acetylglucosaminyltransferase: PF3D7_1032400 (phosphatidylinositol N-acetylglucosaminyltransferase subunit A, putative)
- Phosphatidylinositol N-acetylglucosaminyltransferase: PF3D7_1141400 (phosphatidylinositol N-acetylglucosaminyltransferase subunit H, putative)
- PIG-O: PF3D7_1214100 (GPI ethanolamine phosphate transferase 3, putative)
- PIG-W: PF3D7_0615300 (GPI-anchored wall transfer protein 1, putative)

This is the pathway Glycosylphosphatidylinositol (GPI) anchor biosynthesis

Category: Biochemistry > Lipid metabolism
